SynGO synapse annotation of Ogt
GO-CAM causal activity model. Organism: Rattus norvegicus.
Rationale: Fig. 5 C shows the synaptic region where a basket cell axon contacts the soma of a Purkinje cell. Some gold particles are seen in the presynaptic terminal of a climbing fiber. Fig. 5 D shows synapses in the molecular layer. Many particles are seen in the presynaptic terminals. Particles are also seen in the postsynaptic terminal. Fig. 6 A provides a quantitative analysis of the subcellular distribution of OGT with labelling of presynaptic and postsynaptic terminals. Fig. 2 A shows an immunoblot of cerebellar lysate with anti-OGT antibody labelling a single band of 110 kDa. 12/02/2021 Dnyanada: The protein is also expressed in the postsynaptic cytosol (linked SynGO ID: 4524).. Experimental description: Cerebellum was extirpated from Wistar rats (male, 9-11 weeks...). /p. 195
Gene products: Ogt

Annotated activities:
1. activity of Ogt [PMID 12618343]
   occurs in: presynaptic cytosol (part of glutamatergic synapse (part of cerebellum)) [PMID 12618343]

2. activity of Ogt [PMID 12618343]
   occurs in: presynaptic cytosol (part of cerebellar granule cell to Purkinje cell synapse) [PMID 12618343]

3. activity of Ogt [PMID 12618343]
   occurs in: presynaptic cytosol (part of GABA-ergic synapse (part of cerebellum)) [PMID 12618343]